Pathway: (R)-pantothenate biosynthesis
Organism: Pseudarthrobacter chlorophenolicus (strain ATCC 700700 / DSM 12829 / CIP 107037 / JCM 12360 / KCTC 9906 / NCIMB 13794 / A6) (Arthrobacter chlorophenolicus)

Class: Cofactor biosynthesis

Sub-pathway: beta-alanine from L-aspartate
Step 1 of 1: Aspartate 1-decarboxylase, gene panD (Achl_3676), UniProt B8H729, EC 4.1.1.11
  L-aspartate + H(+) = beta-alanine + CO2 [RHEA:19497]
  Cofactors: pyruvate
  Location: Cytoplasm
  Evidence for the pathway: by sequence model
